EC 4.2.3.95: (-)-alpha-cuprenene synthase

Reaction catalysed:
- (2E,6E)-farnesyl diphosphate = (-)-alpha-cuprenene + diphosphate
Comments:
- The enzyme from Coprinus cinereus produces (-)-alpha-cuprenene with high selectivity.
Class: Lyases (EC 4.-.-.-) > Carbon-oxygen lyases (EC 4.2.-.-) > Acting on phosphates (EC 4.2.3.-)
Rhea reactions: (2E,6E)-farnesyl diphosphate = (-)-alpha-cuprenene + diphosphate (RHEA:32027)
Cofactors recorded on its proteins: Mg(2+) (1), Mn(2+) (1)
Pathways recorded on its proteins:
- Secondary metabolite biosynthesis; terpenoid biosynthesis (1)

Swiss-Prot proteins (1 in 1 organisms):
- Arabidopsis thaliana (Mouse-ear cress): BS (Q4KSH9)
